Enzyme: BRD4 (bromodomain containing 4)
Species: Homo sapiens
Database: iPTMnet

Substrates (phosphorylation sites) (1):
- POLR2A (RNA polymerase II subunit A): S1616 (SIGNOR); PMID 22509028
